# ckk2

Organism: Schizosaccharomyces pombe
Source: Gene Ontology annotations (PomBase)

Targets (1):
- ssp2 (SPCC74.03c), AMP-activated serine/threonine-protein kinase catalytic subunit Ssp2: target of protein serine/threonine kinase activity, genetic interaction, during or as part of cellular response to nitrogen starvation, regulation of extent of cell growth, negative regulation of TORC1 signaling, PMID 25639242

Regulator gene: SPCC1919.01, calcium/calmodulin-dependent (CaMKK) protein kinase kinase Ckk2/Ppk34
